Curated chemical-gene interactions, Comparative Toxicogenomics Database
Organism: Cervus elaphus

Effects on cell and tissue processes:
- [Industrial Waste results in increased lipid oxidation] which results in increased abundance of the compound, in Liver (PMID 21550099)

Compound: Thiobarbituric Acid Reactive Substances (MeSH D017392)
